Pathway figure: Involvement of the SIRT1-NLRP3 pathway in the inflammatory response
Paper: Involvement of the SIRT1-NLRP3 pathway in the inflammatory response. Huiyue Chen, et al. Cell Commun Signal. 2023;21:185. PMC10375653, F1

Caption: The structure of NLRP3 inflammasome. NLRP3 is a tripartite protein that contains an aminoterminal pyrin domain (PYD), a central NACHT domain, and a carboxy-terminal leucine-rich repeat (LRR) domain. NLRP3 recruits ASCs through PYD-PYD interactions. In turn, pro-caspase-1 is recruited by ASC through CARD-CARD interactions to form the NLRP3-ASC-pro-caspase-1 inflammasome. (NLRP3: NACHT, LRR and PYD domains-containing protein 3; PYD: Pyrin domain; NACHT: Domain present in NAIP, CIITA, HETE and TP1; LRR: Leucine-rich repeat; ASC: a protein; CARD: C-terminal caspase-recruitment domain; ATP: Adenosine triphosphate; ADP: Adenosine diphosphate)
